Pathway figure: A Genetic and Pharmacological Analysis of Isoprenoid Pathway by LC-MS/MS in Fission Yeast
Paper: A Genetic and Pharmacological Analysis of Isoprenoid Pathway by LC-MS/MS in Fission Yeast. Tomonori Takami, et al. PLoS One. 2012;7(11):e49004. PMC3492200, F2
Automatic matches of the figure's words to Homo sapiens gene names (unchecked): HMGB1, HMGB1P5, MSX2, KCNH2, CUZD1, KCNH6, UBASH3B

Caption: Enzymes predicted to be involved in ergosterol biosynthesis are shown in parentheses with key intermediates in gray boxes. Inhibitors are shown by red letters. The S. pombe ergosterol synthesis pathway is deduced from that of S. cerevisiae , .
